Relations of Homo sapiens RDH10 in Recon X, through Pathway Commons
These relations were computed from reaction records, so a cited paper may support only one of the underlying steps.

RDH10 catalyses a step that follows the step catalysed by BCO1 [PMID 1503811, 10799297, 11401432, 12226107, 12372410, 12407145 and 3 more]; PNPLA4 [PMID 1503811, 12226107, 12372410, 12407145, 15258582, 15322982 and 1 more].
RDH10 catalyses a step that precedes the step catalysed by LRAT [PMID 1503811, 12226107, 12372410, 12407145, 14596594, 15258582 and 2 more].
RDH10 controls consumption of retinal [PMID 1503811, 12226107, 12372410, 12407145, 15258582, 15322982]; retinol [PMID 1503811, 12226107, 12372410, 12407145, 15258582, 15322982].
RDH10 controls production of retinal [PMID 1503811, 12226107, 12372410, 12407145, 15258582, 15322982]; retinol [PMID 1503811, 12226107, 12372410, 12407145, 15258582, 15322982].